S100a11 (MGI:MGI:1338798)
GO-CAM causal activity model. Organism: Mus musculus.

Annotated activities:
- S100a11 acts causally upstream of or within not spermatogenesis [PMID 14579419]
Other statements:
- S100a11 (located in cytoplasm) [PMID 14579419]